D-Galacturonate 1-phosphate (cpd02497) in ModelSEED biochemistry

formula C6H8O10P, charge -3, mass 272.0; SMILES O=C([O-])[C@H]1O[C@H](OP(=O)([O-])[O-])[C@H](O)[C@@H](O)[C@H]1O; InChIKey AIQDYKMWENWVQJ-DTEWXJGMSA-K

Synonyms: 1-O-phosphonato-alpha-D-galactopyranuronate; 1-Phospho-alpha-D-galacturonate; 1-phospho-alpha-D-galacturonate; 1-phosphonato-alpha-D-galacturonate; 1-phosphonato-alpha-D-galacturonate trianion; D-galacturonate 1-phosphate(3-); D-galacturonate-1-P; alpha-D-galacturonate 1-phosphate

KEGG C04037; MetaCyc CPD-501; ChEBI 58186

Formed in:
- ATP + D-Galacturonate <=> ADP + H+ + D-Galacturonate 1-phosphate (rxn01455, EC 2.7.1.44)
- PPi + UDPgalacturonate <=> UTP + H+ + D-Galacturonate 1-phosphate (rxn01909, EC 2.7.7.-)
- ATP + galacturonate <=> ADP + H+ + D-Galacturonate 1-phosphate (rxn15290, EC 2.7.1.44)
Consumed in:
- D-Galacturonate 1-phosphate => UDPgalacturonate (rxn21436)
- H2O + D-Galacturonate 1-phosphate => Phosphate + D-Galacturonate (rxn21438)